MNXR95335: Acyl-CoA: diacylglycerol acyltransferase (18:1(9Z))

Reaction: 1,2-Diacyl-sn-glycerol (1-octadecanoyl,2-(9Z)-octadecenoyl, 18:0/18:1(9Z)) (MNXM145575) + (9Z)-octadecenoyl-coa (MNXM728573) = CoA (MNXM727276) + Triacylglycerol (18:0/18:1(9Z)/18:1(9Z)) (MNXM730415)
Not balanced or not checked.
Compounds:
- 1,2-Diacyl-sn-glycerol (1-octadecanoyl,2-(9Z)-octadecenoyl, 18:0/18:1(9Z)) (MNXM145575; biggM:12dgr1801819Z)
- (9Z)-octadecenoyl-coa (MNXM728573; biggM:ocdce9coa)
- CoA (MNXM727276; chebi:57287), C21H32N7O16P3S, charge -4, SMILES CC(C)(COP(=O)([O-])OP(=O)([O-])OC[C@H]1O[C@@H](N2C=NC3=C2N=CN=C3N)[C@H](O)[C@@H]1OP(=O)([O-])[O-])[C@@H](O)C(=O)NCCC(=O)NCCS
- Triacylglycerol (18:0/18:1(9Z)/18:1(9Z)) (MNXM730415; biggM:tag1801819Z1819Z)

The same reaction in each source database:
- BiGG ACOADAGAT1801819Z1819Z (Acyl-CoA: diacylglycerol acyltransferase (18:1(9Z))): Coenzyme A + Triacylglycerol (18:0/18:1(9Z)/18:1(9Z)) = 1,2-Diacyl-sn-glycerol (1-octadecanoyl,2-(9Z)-octadecenoyl, 18:0/18:1(9Z)) + (9Z)-octadecenoyl-coa
